L-lysine biosynthesis via DAP pathway in Haemophilus influenzae (strain PittGG)

Class: Amino-acid biosynthesis

Sub-pathway: (S)-tetrahydrodipicolinate from L-aspartate
Step 3 of 4: 4-hydroxy-tetrahydrodipicolinate synthase, gene dapA (CGSHiGG_03970), UniProt A5UG62, EC 4.3.3.7
  L-aspartate 4-semialdehyde + pyruvate = (2S,4S)-4-hydroxy-2,3,4,5-tetrahydrodipicolinate + H2O + H(+) [RHEA:34171]
  Location: Cytoplasm
  Function: Catalyzes the condensation of (S)-aspartate-beta-semialdehyde [(S)-ASA] and pyruvate to 4-hydroxy-tetrahydrodipicolinate (HTPA).
  Evidence for the pathway: by sequence model
Step 4 of 4: 4-hydroxy-tetrahydrodipicolinate reductase, gene dapB (CGSHiGG_01420), UniProt A5UF10, EC 1.17.1.8
  (S)-2,3,4,5-tetrahydrodipicolinate + NAD(+) + H2O = (2S,4S)-4-hydroxy-2,3,4,5-tetrahydrodipicolinate + NADH + H(+) [RHEA:35323]
  (S)-2,3,4,5-tetrahydrodipicolinate + NADP(+) + H2O = (2S,4S)-4-hydroxy-2,3,4,5-tetrahydrodipicolinate + NADPH + H(+) [RHEA:35331]
  Location: Cytoplasm
  Evidence for the pathway: by sequence model

Sub-pathway: LL-2,6-diaminopimelate from (S)-tetrahydrodipicolinate (succinylase route)
Step 3 of 3: Succinyl-diaminopimelate desuccinylase, gene dapE (CGSHiGG_03055), UniProt A5UFQ7, EC 3.5.1.18
  N-succinyl-(2S,6S)-2,6-diaminopimelate + H2O = (2S,6S)-2,6-diaminopimelate + succinate [RHEA:22608]
  Cofactors: Zn(2+), Co(2+)
  Function: Catalyzes the hydrolysis of N-succinyl-L,L-diaminopimelic acid (SDAP), forming succinate and LL-2,6-diaminopimelate (DAP), an intermediate involved in the bacterial biosynthesis of lysine and meso-diaminopimelic acid, an essential component of bacterial cell walls.
  Evidence for the pathway: by sequence model

Sub-pathway: DL-2,6-diaminopimelate from LL-2,6-diaminopimelate
Step 1 of 1: Diaminopimelate epimerase, gene dapF (CGSHiGG_07245), UniProt A5UHQ4, EC 5.1.1.7
  (2S,6S)-2,6-diaminopimelate = meso-2,6-diaminopimelate [RHEA:15393]
  Location: Cytoplasm
  Function: Catalyzes the stereoinversion of LL-2,6-diaminopimelate (L,L-DAP) to meso-diaminopimelate (meso-DAP), a precursor of L-lysine and an essential component of the bacterial peptidoglycan.
  Evidence for the pathway: by sequence model
